# mitochondrial processing peptidase complex
Organism: Saccharomyces cerevisiae S288C
Source: CYC2008 curated catalogue

Subunits:
MAS1
MAS2

Method: Co-purification
References: PMID 2905264